Reaction: beta-amyrin,[reduced NADPH---hemoprotein reductase]:oxygen oxidoreductase (hydroxylating)
KEGG reaction R09815

Equation
beta-Amyrin + [Reduced NADPH---hemoprotein reductase] + Oxygen <=> 11alpha-Hydroxy-beta-amyrin + H2O + [Oxidized NADPH---hemoprotein reductase]

Compounds
- H2O (C00001, H2O)
- Oxygen (C00007, O2)
- [Reduced NADPH---hemoprotein reductase] (C03024)
- [Oxidized NADPH---hemoprotein reductase] (C03161)
- beta-Amyrin (C08616, C30H50O)
- 11alpha-Hydroxy-beta-amyrin (C19942)

Substrate-product pairs
- beta-Amyrin / 11alpha-Hydroxy-beta-amyrin (RC00524)

Enzymes
- beta-amyrin 11-oxidase (EC 1.14.14.152)
- Transferred to 1.14.14.152 (EC 1.14.13.134)

Orthologs
- beta-amyrin 11-oxidase (CYP88D6, K17875)

Comment
- the first step of two-step reaction (see R09817, R09815+R09816)

Cross-references
- RHEA: 31718
